Organism: Homo sapiens

Regulation collected from pathway and interaction resources:
1. Signalling regulators without a cited paper, each activates [this gene product]: CCNT1, CCNT2, CDK9, ERCC2, ERCC3, GTF2H1, GTF2H3, GTF2H4 [Wang]
2. FOXP3 (Forkhead box protein P3) regulates transcription of [this gene product] [HTRIdb; PMID 20554955]
3. Transcription factors without a cited paper, each regulates transcription of [this gene product]: E2F4 [ARACNe-GTEx, PAZAR, RegNetwork, TRED, DoRothEA confidence A]
4. Binding partners, no direction known: MED10 [HINT, SPIKE; PMID 15175163, 35271311, 17145710]; MED19 [HINT, SPIKE; PMID 15175163, 21729782, 35271311, 17145710]; MED26 [HINT, SPIKE; PMID 15175163, 21729782, 17145710]; MED29 [HINT, SPIKE; PMID 15175163, 35271311, 17145710]; MED9 [HINT, SPIKE; PMID 15175163, 35271311, 17145710]; POLR2A [HINT, HPRD, Wang; PMID 10567706, 33961781, 35271311]; POLR2B [HINT, HPRD, Wang; PMID 10567706, 27193682, 31110295, 33707221, 33961781, 35271311]; POLR2C [HINT, HPRD, Wang; PMID 10567706, 18562274, 33961781, 35271311]; POLR2E [HINT, HPRD, Wang; PMID 10567706, 33961781, 35271311]; POLR2F [HINT, Wang; PMID 33961781, 35271311]; POLR2G [HINT, HPRD, Wang; PMID 10567706, 16282592, 26496610, 27193682, 30190596, 31110295, 33707221, 33767390, 33961781, 35271311, 9528765]; POLR2H [HINT, HPRD, Wang; PMID 10567706, 35271311]; POLR2I [HINT, Wang; PMID 33961781, 35271311]; POLR2J [HINT, Wang; PMID 33961781, 35271311]; POLR2K [HINT, HPRD, Wang; PMID 10567706, 35271311]; POLR2L [HINT, HPRD, IntAct, Lit-BM-17, Wang; PMID 10567706, 33961781, 21988832]

Intercellular roles and location: intracellular

Target: POLR2D
Identifier: O15514
Protein name: DNA-directed RNA polymerase II subunit RPB4